Gluconeogenesis in Schizosaccharomyces pombe (strain 972 / ATCC 24843) (Fission yeast)

Class: Carbohydrate biosynthesis

Member: Fructose-1,6-bisphosphatase, gene fbp1, UniProt P09202, EC 3.1.3.11
  beta-D-fructose 1,6-bisphosphate + H2O = beta-D-fructose 6-phosphate + phosphate [RHEA:11064]
  Cofactors: Mg(2+)
  Regulation: Subject to complex allosteric regulation. The enzyme can assume an active R-state, or an inactive T-state. Intermediate conformations may exist. AMP acts as allosteric inhibitor. AMP binding affects the turnover of bound substrate and not the affinity for substrate (By similarity).
Member: Pyruvate carboxylase, gene pyr1, UniProt Q9UUE1, EC 6.4.1.1
  hydrogencarbonate + pyruvate + ATP = oxaloacetate + ADP + phosphate + H(+) [RHEA:20844]
  Cofactors: biotin, Zn(2+)
  Location: Cytoplasm
Member: Triosephosphate isomerase, gene tpi1, UniProt P07669, EC 5.3.1.1
  D-glyceraldehyde 3-phosphate = dihydroxyacetone phosphate [RHEA:18585] PMID:3912263
  Evidence for the pathway: curator inference (PMID:3912263)
